Left side:
- 3-methylbut-2-enoyl-CoA [3-methylbut-2-enoyl-CoA(4−)]: CHEBI:57344; formula C26H38N7O17P3S, charge -4; SMILES CC(C)=CC(=O)SCCNC(=O)CCNC(=O)[C@H](O)C(C)(C)COP(=O)([O-])OP(=O)([O-])OC[C@H]1O[C@@H](n2cnc3c(N)ncnc32)[C@H](O)[C@@H]1OP(=O)([O-])[O-]
- N(6)-carboxybiotinyl-L-lysyl-[protein]: GENERIC:10506; reactive part carboxybiotinyl-L-lysine residue (CHEBI:83145)
Right side:
- 3-methyl-(2E)-glutaconyl-CoA [trans-3-methylglutaconyl-CoA(5−)]: CHEBI:57346; formula C27H37N7O19P3S, charge -5; SMILES C/C(=C\C(=O)SCCNC(=O)CCNC(=O)[C@H](O)C(C)(C)COP(=O)([O-])OP(=O)([O-])OC[C@H]1O[C@@H](n2cnc3c(N)ncnc32)[C@H](O)[C@@H]1OP(=O)([O-])[O-])CC(=O)[O-]
- N(6)-biotinyl-L-lysyl-[protein]: GENERIC:10505; reactive part N(6)-biotinyl-L-lysine residue (CHEBI:83144)
Reaction SMILES (left to right): CC(C)=CC(=O)SCCNC(=O)CCNC(=O)[C@H](O)C(C)(C)COP(=O)([O-])OP(=O)([O-])OC[C@H]1O[C@@H](N2C=NC3=C2N=CN=C3N)[C@H](O)[C@@H]1OP(=O)([O-])[O-].*N[C@@H](CCCCNC(=O)CCCC[C@@H]1SC[C@]2([H])N(C(=O)[O-])C(=O)N[C@]12[H])C(*)=O>>C/C(=C\C(=O)SCCNC(=O)CCNC(=O)[C@H](O)C(C)(C)COP(=O)([O-])OP(=O)([O-])OC[C@H]1O[C@@H](N2C=NC3=C2N=CN=C3N)[C@H](O)[C@@H]1OP(=O)([O-])[O-])CC(=O)[O-].*N[C@@H](CCCCNC(=O)CCCC[C@@H]1SC[C@]2([H])NC(=O)N[C@]12[H])C(*)=O
Status: approved, chemically balanced.

Enzymes curated in Swiss-Prot (1 proteins, 1 organisms):
- Mycobacterium tuberculosis (strain ATCC 25618 / H37Rv): accD1, Biotin-dependent 3-methylcrotonyl-coenzyme A carboxylase beta1 subunit (I6YDK7; physiological direction left-to-right; experimental; PMID:25695631)

Literature: PMID:25695631

These participants make up RHEA:13025: 3-methylbut-2-enoyl-CoA + N(6)-carboxybiotinyl-L-lysyl-[protein] = 3-methyl-(2E)-glutaconyl-CoA + N(6)-biotinyl-L-lysyl-[protein]
